L19_leader regulon
Staphylococcus carnosus subsp. carnosus TM300, RegPrecise 3

Biological process: Ribosome biogenesis
Regulator family: RF00556
Regulog: L19_leader - Staphylococcaceae
Regulator type: RNA regulatory element
Size: 1 genes in 1 operons
Method: comparative genomics reconstruction; positions are relative to the first gene's start codon

Regulated operons:
- rplS. Element: CTATGATCCGCTGCT... at -61 (score 37.3). Genes: rplS (Sca_0866): LSU ribosomal protein L19p.
